2 reactions in ModelSEED biochemistry, ordered through shared intermediates.

1. Choline + CDPDIACYLGLYCEROL <=> CMP + H+ + Lecithin
  phosphatidylcholine synthase, rxn17723; EC 2.7.8.24
2. Choline + CDPDIACYLGLYCEROL <=> CMP + H+
  unnamed reaction, rxn40612; EC 2.7.8.24

The MetaCyc pathway above is phosphatidylcholine biosynthesis VI.
Classes: Phosphatidylcholine Biosynthesis; Phospholipid Biosynthesis; Fatty Acid and Lipid Biosynthesis